Clarithromycin
Sus scrofa, Comparative Toxicogenomics Database, MeSH D017291

Interactions in context:
- Clarithromycin inhibits the reaction [SLCO1A2 protein results in increased uptake of estrone sulfate] (PMID 31287969)
- Clarithromycin inhibits the reaction [SLCO1A2 protein results in increased uptake of Taurocholic Acid] (PMID 31287969)
